Reaction: acyl phosphoate:sn-glycerol 3-phosphate acyltransferase
KEGG reaction R12241

Equation:
Acyl phosphate + sn-Glycerol 3-phosphate <=> 1-Acyl-sn-glycerol 3-phosphate + Orthophosphate

Compounds:
- Orthophosphate (C00009, H3PO4)
- sn-Glycerol 3-phosphate (C00093, C3H9O6P)
- 1-Acyl-sn-glycerol 3-phosphate (C00681, C4H8O7PR)
- Acyl phosphate (C02133, CH2O5PR)

Substrate-product pairs:
- sn-Glycerol 3-phosphate / 1-Acyl-sn-glycerol 3-phosphate (RC00041)
- 1-Acyl-sn-glycerol 3-phosphate / Acyl phosphate (RC03568)

Pathways:
- Glycerolipid metabolism (map00561)
- Glycerophospholipid metabolism (map00564)
- Metabolic pathways (map01100)
- Biosynthesis of secondary metabolites (map01110)

Enzymes:
- acyl phosphate:glycerol-3-phosphate acyltransferase (EC 2.3.1.275)

Orthologs:
- acyl phosphate:glycerol-3-phosphate acyltransferase (plsY, K08591): E. coli plsY
